MNXR158665: Medium-Chain Acyl Coenzyme A Dehydrogenase

Reaction: (2E,13Z)-eicosadienoyl-CoA (MNXM1101927) + FADH2 (MNXM1105762) + 2 H(+) (MNXM1) = FAD (MNXM1364149) + (13Z)-eicosenoyl-CoA (MNXM146661)
Mass and charge balanced.

The same reaction in each source database:
- BiGG HMR_3240 (Medium-Chain Acyl Coenzyme A Dehydrogenase): Flavin adenine dinucleotide reduced + Trans,Cis-2,13-Eicosadienoyl Coenzyme A = Flavin adenine dinucleotide oxidized + 13Z-Eicosenoyl Coenzyme A
- VMH HMR_3240: Flavin adenine dinucleotide oxidized + 13Z-Eicosenoyl Coenzyme A => Flavin adenine dinucleotide reduced + Trans,Cis-2,13-Eicosadienoyl Coenzyme A
